Relations of Homo sapiens ASB16 in Comparative Toxicogenomics Database, through Pathway Commons

ASB16 is affected by atrazine [PMID 22378314]; benzo[a]pyrene [PMID 27901495]; bisphenol A [PMID 31601247]; cisplatin [PMID 27392435]; copper(II) sulfate [PMID 19549813]; fulvestrant [PMID 31601247]; sodium arsenite [PMID 29301061]; sunitinib [PMID 31533062]; valproic acid [PMID 29154799].